L-valine degradation
Source: HumanCyc, through Pathway Commons. Organism: Homo sapiens.
The pairs below are inferred automatically from reactions and complexes. Any citations are for those, not for the pair itself.

Binary relations derived from the pathway's reactions:
ABAT catalyses a step that precedes the step catalysed by BCAT1 [PMID 6933702]; BCAT2 [PMID 6933702, 7721088, 9165094, 10407778, 11170829, 15304357].
ACAD8 catalyses a step that precedes the step catalysed by ECHS1 [PMID 2565344, 3035565, 7558027, 7698750, 8276399, 8824301 and 8 more].
BCAT1 catalyses a step that precedes the step catalysed by ABAT [PMID 6933702]; BCKDHA, BCKDHB, DBT, DLD [PMID 2365818, 6933702, 9621512].
BCAT2 catalyses a step that precedes the step catalysed by ABAT [PMID 6933702, 7721088, 9165094, 10407778, 11170829, 15304357]; BCKDHA, BCKDHB, DBT [PMID 1429740, 2188967, 2365818, 2914958, 6933702, 7918575 and 8 more]; DLD [PMID 1429740, 1542694, 2188967, 2365818, 2914958, 6933702 and 9 more].
Each of BCKDHA, DBT, DLD catalyses a step that precedes the step catalysed by ACAD8 [PMID 1429740, 2365818, 2914958, 11013134].
BCKDHB catalyses a step that precedes the step catalysed by ACAD8 [PMID 1429740, 2365818, 2699399, 2914958, 9665099, 11013134].
ECHS1 catalyses a step that precedes the step catalysed by HIBCH [PMID 8824301, 13457352, 26251176].
HIBADH catalyses a step that precedes the step catalysed by ABAT [PMID 7527207, 16466957]; ALDH6A1 [PMID 1527093, 7527207, 10947204, 13416257, 16466957].
HIBCH catalyses a step that precedes the step catalysed by ALDH6A1 [PMID 1527093, 8824301, 10947204, 13457352]; BCKDHA, BCKDHB, DBT [PMID 2188967, 2365818, 3718468, 7918575, 8824301, 9621512 and 4 more]; DLD [PMID 2188967, 2365818, 3174635, 3718468, 7918575, 8076640 and 12 more]; HIBADH [PMID 8824301, 13416257, 13457352, 16466957].
3-methyl-2-oxobutanoate is consumed under control of BCKDHA, BCKDHB, DBT, DLD [PMID 1429740, 2188967, 2365818, 2914958, 7918575, 10745006 and 2 more].
2-oxoglutarate(2-) is consumed under control of BCAT1 [PMID 6933702, 9165094, 16141215]; BCAT2 [PMID 6933702, 9165094, 11170829, 11264579, 12269802].
L-glutamate(1-) is consumed under control of ABAT [PMID 7721088, 10407778, 15304357].
coenzyme A(4-) is consumed under control of ALDH6A1 [PMID 1527093, 6418146, 10947204]; BCKDHA, DBT [PMID 1429740, 2188967, 2365818, 2914958, 3718468, 7918575 and 4 more]; BCKDHB [PMID 1429740, 2188967, 2365818, 2699399, 2914958, 3718468 and 6 more]; DLD [PMID 1429740, 1542694, 2188967, 2365818, 2914958, 3174635 and 16 more].
isobutyryl-CoA(4-) is consumed under control of ACAD8 [PMID 9889013, 11013134, 12359132, 14752098].
L-valine zwitterion is consumed under control of BCAT1 [PMID 6933702, 16141215]; BCAT2 [PMID 6933702, 9165094, 11264579, 12269802].
(S)-methylmalonate semialdehyde is consumed under control of ABAT; ALDH6A1 [PMID 10947204].
methacrylyl-CoA(4-) is consumed under control of ECHS1.
(S)-3-hydroxyisobutyryl-CoA(4-) is consumed under control of HIBCH [PMID 13457352].
(S)-3-hydroxyisobutyrate is consumed under control of HIBADH [PMID 16466957].
3-methyl-2-oxobutanoate is used to produce isobutyryl-CoA(4-) [PMID 1429740, 2188967, 2914958, 7918575, 10745006, 11839747 and 1 more].
2-oxoglutarate(2-) is used to produce 3-methyl-2-oxobutanoate [PMID 6933702, 9165094, 11264579, 12269802]; L-glutamate(1-) [PMID 429360, 454616, 754189, 1737786, 1931970, 1973834 and 49 more].
L-glutamate(1-) is used to produce 2-oxoglutarate(2-) [PMID 429360, 454616, 754189, 1737786, 1931970, 1973834 and 43 more]; (S)-3-aminoisobutyric acid zwitterion.
coenzyme A(4-) is used to produce hydrogencarbonate; isobutyryl-CoA(4-) [PMID 1429740, 1943690, 2188967, 2699399, 2914958, 3707752 and 10 more]; propionyl-CoA(4-) [PMID 283398, 676035, 1121274, 1527093, 1679347, 1703300 and 33 more].
isobutyryl-CoA(4-) is used to produce methacrylyl-CoA(4-).
L-valine zwitterion is used to produce 3-methyl-2-oxobutanoate [PMID 9165094, 11264579, 12269802]; L-glutamate(1-) [PMID 9165094, 11264579, 12269802, 16141215].
(S)-methylmalonate semialdehyde is used to produce (S)-3-aminoisobutyric acid zwitterion, 2-oxoglutarate(2-), hydrogencarbonate, propionyl-CoA(4-).
methacrylyl-CoA(4-) is used to produce (S)-3-hydroxyisobutyryl-CoA(4-).
(S)-3-hydroxyisobutyryl-CoA(4-) is used to produce (S)-3-hydroxyisobutyrate, coenzyme A(4-).
(S)-3-hydroxyisobutyrate is used to produce (S)-methylmalonate semialdehyde.
ABAT controls production of 2-oxoglutarate(2-) [PMID 7721088, 10407778, 15304357]; (S)-3-aminoisobutyric acid zwitterion.
ACAD8 controls production of methacrylyl-CoA(4-) [PMID 11013134].
ALDH6A1 controls production of hydrogencarbonate [PMID 10947204]; propionyl-CoA(4-) [PMID 1527093, 10947204].
BCAT1 controls production of 3-methyl-2-oxobutanoate [PMID 6933702, 9165094]; L-glutamate(1-) [PMID 6933702, 9165094, 16141215].
BCAT2 controls production of 3-methyl-2-oxobutanoate [PMID 6933702, 9165094, 11264579, 12269802]; L-glutamate(1-) [PMID 6933702, 9165094, 11170829, 11264579, 12269802].
Each of BCKDHA, DBT, DLD controls production of isobutyryl-CoA(4-) [PMID 1429740, 2188967, 2365818, 2914958, 7918575, 10745006 and 2 more].
BCKDHB controls production of isobutyryl-CoA(4-) [PMID 1429740, 2188967, 2365818, 2699399, 2914958, 7918575 and 4 more].
ECHS1 controls production of (S)-3-hydroxyisobutyryl-CoA(4-).
HIBADH controls production of (S)-methylmalonate semialdehyde [PMID 16466957].
HIBCH controls production of coenzyme A(4-) [PMID 8824301, 13457352]; (S)-3-hydroxyisobutyrate [PMID 13457352].
3-methyl-2-oxobutanoate reacts with coenzyme A(4-) [PMID 1429740, 2188967, 2914958, 7918575, 10745006, 11839747 and 1 more].
2-oxoglutarate(2-) reacts with L-valine zwitterion [PMID 9165094, 11264579, 12269802, 16141215].
Each of L-glutamate(1-), coenzyme A(4-) reacts with (S)-methylmalonate semialdehyde.
Found in complexes with one another: BCKDHA, BCKDHB, DBT, DLD [PMID 3593587, 10745006, 14681455, 17329260].

Genes (12): ABAT, ACAD8, ALDH6A1, BCAT1, BCAT2, BCKDHA, BCKDHB, DBT, DLD, ECHS1, HIBADH, HIBCH
Small molecules (13): (S)-3-aminoisobutyric acid zwitterion; (S)-3-hydroxyisobutyrate; (S)-3-hydroxyisobutyryl-CoA(4-); (S)-methylmalonate semialdehyde; 2-oxoglutarate(2-); 3-methyl-2-oxobutanoate; L-glutamate(1-); L-valine zwitterion; coenzyme A(4-); hydrogencarbonate; isobutyryl-CoA(4-); methacrylyl-CoA(4-); propionyl-CoA(4-)